One subsystem of iCstr1115FB23 (BioModels MODEL2304270002), a genome-scale metabolic model of Corynebacterium striatum: 2 reactions and 1 gene.

reaction | equation | compartment | EC | gene rule | PMID
Urea carboxylase | ATP + Bicarbonate + Urea ⇌ ADP + Allophanate + H+ + Phosphate | default | 6.3.4.6 | - | -
Allophanate hydrolase | Allophanate + H2O + 3 H+ → 2 CO2 + 2 Ammonium | default | 3.5.1.54 | I6I72_RS03785 [I6I72_03785] | -

Subsystem: Atrazine degradation